Organism: Rattus norvegicus
Source: CORUM
Cell line: hippocampal neurons
Purification: anti bait coimmunoprecipitation
Reference: PMID 24418105

Subunits (3):
- Cacng8 (calcium voltage-gated channel auxiliary subunit gamma 8): Voltage-dependent calcium channel gamma-8 subunit
- Ppp3ca (protein phosphatase 3 catalytic subunit alpha): Serine/threonine-protein phosphatase 2B catalytic subunit alpha isoform
- Tuba1a (tubulin, alpha 1A): Tubulin alpha-1A chain

Complex: Calcineurin (subunit CnA)-Cacng8-Tuba1a complex
The TARP gamma-8 isoform, which is highly expressed in the hippocampus, has a unique, long C-terminal domain with five distinct regions: two glycine-rich regions, a serine/arginine-rich region, a proline/alanine (P/A) rich region, and a PSD-95/Dlg/ZO-1 (PDZ) binding motif.
Functions: receptor activity; receptor binding; transmembrane transport; calcium channel activity
